Caption: Schematic illustration of cathepsin B‐responsive biodegradable theranostic nanomedicine derived from branched pHPMA. a) Chemical structure of branched pHPMA‐PTX‐Gd conjugates. b) BP‐PTX‐Gd NPs formed through self‐assembly of the conjugate with hydrophilic and hydrophobic moieties. c) MR imaging in vivo of the delivery process of BP‐PTX‐Gd NPs to tumor sites via the EPR effect. d) BP‐PTX‐Gd NPs uptake and intracellular trafficking through lysosomal endocytosis pathways, and intracellular biodegradation in the overexpressed cathepsin B microenvironment and controlled drug release. Then, the released PTX inhibited cell mitosis by stabilizing microtubules and activated the corresponding apoptotic pathway to induce apoptosis.
Paper: A Nanostrategy for Efficient Imaging‐Guided Antitumor Therapy through a Stimuli‐Responsive Branched Polymeric Prodrug. Hao Cai, et al. Adv Sci (Weinh). 2020 Mar;7(6):1903243. PMC7080516, Scheme 1
Pathway figure: Cathepsin B‐responsive biodegradable theranostic nanomedicine derived from branched pHPMA
